Glycolysis in Vibrio cholerae serotype O1 (strain ATCC 39541 / Classical Ogawa 395 / O395)

Class: Carbohydrate degradation

Sub-pathway: D-glyceraldehyde 3-phosphate and glycerone phosphate from D-glucose
Step 2 of 4: Glucose-6-phosphate isomerase, gene pgi (VC0395_A2785), UniProt A5F3J3, EC 5.3.1.9
  alpha-D-glucose 6-phosphate = beta-D-fructose 6-phosphate [RHEA:11816]
  Location: Cytoplasm
  Function: Catalyzes the reversible isomerization of glucose-6-phosphate to fructose-6-phosphate.
  Evidence for the pathway: by sequence model

Sub-pathway: pyruvate from D-glyceraldehyde 3-phosphate
Step 2 of 5: Phosphoglycerate kinase, gene pgk (VC0395_A0030), UniProt A5F9G2, EC 2.7.2.3
  (2R)-3-phosphoglycerate + ATP = (2R)-3-phospho-glyceroyl phosphate + ADP [RHEA:14801]
  Location: Cytoplasm
Step 3 of 5: 2,3-bisphosphoglycerate-independent phosphoglycerate mutase, gene gpmI (VC0395_A2738), UniProt A5F3N4, EC 5.4.2.12
  (2R)-2-phosphoglycerate = (2R)-3-phosphoglycerate [RHEA:15901]
  Cofactors: Mn(2+)
  Function: Catalyzes the interconversion of 2-phosphoglycerate and 3-phosphoglycerate.
  Evidence for the pathway: by sequence model
Step 4 of 5: Enolase, gene eno (VC0395_A2025), UniProt A5F5I3, EC 4.2.1.11
  (2R)-2-phosphoglycerate = phosphoenolpyruvate + H2O [RHEA:10164]
  Cofactors: Mg(2+)
  Location: Cytoplasm. Secreted. Cell surface
  Evidence for the pathway: by sequence model
